A KEGG ortholog group

Diseases
* Amyotrophic lateral sclerosis (ALS) (H00058)
* Oculopharyngodistal myopathy (H02513)

Functional classification
* KEGG Orthology (KO) > Brite Hierarchies > Protein families: genetic information processing > Membrane trafficking
* Membrane trafficking > Endocytosis > Clathrin-mediated endocytosis > Low-density lipoprotein receptor (LDLR) family proteins

Name of this ortholog: low-density lipoprotein receptor-related protein 3/10/12
KEGG ortholog K20050
Symbol: LRP3_10_12

Genes in model organisms
* Homo sapiens (human): LRP10, LRP12, LRP3
* Mus musculus (house mouse): Lrp12, Lrp3, Lrp10
* Rattus norvegicus (rat): Lrp10, Lrp12, Lrp3
* Danio rerio (zebrafish): lrp12, lrp3, lrp10

References
* Li Y et al. Low-density lipoprotein receptor family: endocytosis and signal transduction. Mol Neurobiol 23:53-67 (2001) doi:10.1385/MN:23:1:53
* Sugiyama T et al. A novel low-density lipoprotein receptor-related protein mediating cellular uptake of apolipoprotein E-enriched beta-VLDL in vitro. Biochemistry 39:15817-25 (2000) doi:10.1021/bi001583s
* Battle MA et al. ST7 is a novel low-density lipoprotein receptor-related protein (LRP) with a cytoplasmic tail that interacts with proteins related to signal transduction pathways. Biochemistry 42:7270-82 (2003) doi:10.1021/bi034081y
